Clp proteases and the translocon of exported proteins

Organism: Plasmodium falciparum 3D7
Source: Malaria Parasite Metabolic Pathways (MPMP)

Roles in the map and the genes that fill them:
- ClpB1: PF3D7_0816600 (chaperone protein ClpB1)
- ClpB2/HSP101: PF3D7_1116800 (heat shock protein 101 chaperone protein ClpB2)
- ClpC (EC 3.4.21.92): PF3D7_1406600 (ATP-dependent Clp protease regulatory subunit Clpc, putative)
- ClpM: PF3D7_API03600 (chaperone protein ClpM)
- ClpP (EC 3.4.21.92): PF3D7_0307400 (ATP-dependent Clp protease proteolytic subunit)
- ClpR (EC 3.4.21.92): PF3D7_1436800 (ATP-dependent Clp protease proteolytic subunit)

Category: Physiology > Protein Export
